Pathway figure: Canonical TGFB/SMAD signaling pathway
Paper: The Role of the TGFβ Receptor Signaling Pathway in Adult Beta Cell Proliferation. Yinan Jiang, et al. Int J Mol Sci. 2018 Oct;19(10):3136. PMC6212884, Figure 1
Automatic matches of the figure's words to Homo sapiens gene names (unchecked): SMAD2, SMAD3, SMAD7, SMAD4, TGFBR1

Caption: Canonical TGFβ/SMAD signaling pathway. TGFβ binds to type II receptors on the cell membrane, recruiting type I receptors to phosphorylate Smad2 and Smad3 (R-Smad) to form a complex with Smad4. The complex then translocates from the cytoplasm to the nucleus and regulate downstream gene expression.
